A human disease entry

Genes
* TNFRSF10B (TNF receptor superfamily member 10b)
* ING1 (inhibitor of growth family member 1)

Pathways
* Apoptosis (hsa04210)
* Necroptosis (hsa04217)

Networks
* Apoptosis (nt06524)
* Necroptosis (nt06527)

Name of this disease: Head and neck squamous cell carcinoma
KEGG disease H02610
Category: Cancer

Head and neck squamous cell carcinoma (HNSCC) is the sixth most common cancer in the world, affecting the pharynx, larynx and oral cavity. It is well known that smoking and alcohol abuse are major risk factors for HNSCC. Additionally, human papillomavirus infection is another implicated risk factor. Although lifestyle factors account for the majority of HNSCCs, genetic alterations will cause some individuals to be more sensitive to these environmental factors.

Classification
* Human diseases in ICD-11 classification > 02 Neoplasms > Malignant neoplasms, except primary neoplasms of lymphoid, haematopoietic, central nervous system or related tissues > Malignant neoplasm metastases > Malignant neoplasm metastasis in lymph nodes > 2D60  Malignant neoplasm metastasis in lymph node of a single region
* Pathway-based classification of diseases > Cellular process > nt06524  Apoptosis
* Pathway-based classification of diseases > Cellular process > nt06527  Necroptosis

Cross-references
* ICD-11: 2D60.0
* MeSH: D000077195
* OMIM: 275355

References
* Li X et al. ING Genes Work as Tumor Suppressor Genes in the Carcinogenesis of Head and Neck Squamous Cell Carcinoma. J Oncol 2011:963614 (2011) doi:10.1155/2011/963614
* Tahir RA et al. Tumor necrosis factor receptor superfamily 10B (TNFRSF10B): an insight from structure modeling to virtual screening for designing drug against head and neck  cancer. Theor Biol Med Model 10:38 (2013) doi:10.1186/1742-4682-10-38
* Pai SI et al. Rare loss-of-function mutation of a death receptor gene in head and neck cancer. Cancer Res 58:3513-8 (1998) PMID:9721851 [TNFRSF10B]
* Gunduz M et al. Genomic structure of the human ING1 gene and tumor-specific mutations detected in head and neck squamous cell carcinomas. Cancer Res 60:3143-6 (2000) PMID:10866301 [ING1]
